a 1-acyl-sn-glycero-3-phosphoethanolamine + (9Z)-octadecenoyl-CoA = 1-acyl-2-(9Z)-octadecenoyl-sn-glycero-3-phosphoethanolamine + CoA
Rhea reaction RHEA:37731

Participants:
- a 1-acyl-sn-glycero-3-phosphoethanolamine [1-acyl-sn-glycero-3-phosphoethanolamine zwitterion]: CHEBI:64381; formula C6H13NO7PR, charge 0; SMILES [1*]C(=O)OC[C@@H](O)COP(=O)([O-])OCC[NH3+]
- (9Z)-octadecenoyl-CoA [oleoyl-CoA(4−)]: CHEBI:57387; formula C39H64N7O17P3S, charge -4; SMILES CCCCCCCC/C=C\CCCCCCCC(=O)SCCNC(=O)CCNC(=O)[C@H](O)C(C)(C)COP(=O)([O-])OP(=O)([O-])OC[C@H]1O[C@@H](n2cnc3c(N)ncnc32)[C@H](O)[C@@H]1OP(=O)([O-])[O-]
- 1-acyl-2-(9Z)-octadecenoyl-sn-glycero-3-phosphoethanolamine [1-acyl-2-oleoyl-sn-glycero-3-phosphoethanolamine zwitterion]: CHEBI:75238; formula C24H45NO8PR, charge 0; SMILES *C(=O)OC[C@H](COP(=O)([O-])OCC[NH3+])OC(=O)CCCCCCCCCC/C=C\CCCCC
- CoA [coenzyme A(4−)]: CHEBI:57287; formula C21H32N7O16P3S, charge -4; SMILES CC(C)(COP(=O)([O-])OP(=O)([O-])OC[C@H]1O[C@@H](n2cnc3c(N)ncnc32)[C@H](O)[C@@H]1OP(=O)([O-])[O-])[C@@H](O)C(=O)NCCC(=O)NCCS
Reaction SMILES (left to right): [1*]C(=O)OC[C@@H](O)COP(=O)([O-])OCC[NH3+].CCCCCCCC/C=C\CCCCCCCC(=O)SCCNC(=O)CCNC(=O)[C@H](O)C(C)(C)COP(=O)([O-])OP(=O)([O-])OC[C@H]1O[C@@H](N2C=NC3=C2N=CN=C3N)[C@H](O)[C@@H]1OP(=O)([O-])[O-]>>*C(=O)OC[C@H](COP(=O)([O-])OCC[NH3+])OC(=O)CCCCCCCCCC/C=C\CCCCC.CC(C)(COP(=O)([O-])OP(=O)([O-])OC[C@H]1O[C@@H](N2C=NC3=C2N=CN=C3N)[C@H](O)[C@@H]1OP(=O)([O-])[O-])[C@@H](O)C(=O)NCCC(=O)NCCS
Status: approved, chemically balanced.
Gene Ontology function: GO:0106262 1-acylglycerophosphoethanolamine O-acyltransferase activity
Specific form of: a 1-acyl-sn-glycero-3-phosphoethanolamine + an acyl-CoA = a 1,2-diacyl-sn-glycero-3-phosphoethanolamine + CoA (RHEA:32995)

Enzymes curated in Swiss-Prot (3 proteins, 3 organisms):
- Homo sapiens (Human): LPCAT4, Lysophospholipid acyltransferase LPCAT4 (Q643R3; physiological direction left-to-right; experimental; PMID:18458083)
- Saccharomyces cerevisiae (strain ATCC 204508 / S288c) (Baker's yeast): TGL3, Triacylglycerol lipase 3 (P40308; physiological direction left-to-right; experimental; PMID:20016004)
- Mus musculus (Mouse): Lpcat4, Lysophospholipid acyltransferase LPCAT4 (Q6NVG1; physiological direction left-to-right; by similarity)

Literature: PMID:20016004, PMID:18458083, PMID:19864461
